Pathway figure: Protein-protein and gene-gene interaction networks among CCNB2, CCNE2, CDK4, HOMER1, HSP90AA1, NRAS, PPP2CA, PRKAA2 and RAC1
Paper: Effect of let-7c on the PI3K/Akt/FoxO signaling pathway in hepatocellular carcinoma. Yuehua Li, et al. Oncol Lett. 2021 Feb;21(2):96. PMC7751369, F10
Possible Homo sapiens genes, matched automatically to the figure's text: HOMER3, SGK3, CDKN2B, CCNA2, CDK6, TEX28, PRKAA2, HSP90AA1, CCNE2, TMCC1, CDK2, CDK4, CCNB2, TMCC2, CDKN2A, PPP2CA, HOMER1, DIAPH1, SGK2, RAC1, NRAS, TMCC3, MOB4, GRM5, CCNB3, GRM1, PPM1B, TRAP1

Caption: Protein-protein and gene-gene interaction networks among CCNB2, CCNE2, CDK4, HOMER1, HSP90AA1, NRAS, PPP2CA, PRKAA2 and RAC1. (A) Gene-gene interaction network of these 9 genes obtained from GeneMANIA. (B) Protein-protein interaction network of these 9 genes obtained from STRING.
